ACADL (Homo sapiens): relations recorded in Comparative Toxicogenomics Database
Pathway Commons computed the links between genes from records about chemicals. Many just mean that two genes share a chemical or a treatment in the cited papers.

ACADL has its expression controlled by NOG [PMID 27188386].
ACADL is affected by 1,1-Bis(4-hydroxyphenyl)ethane [PMID 32763284]; 17beta-hydroxy-5alpha-androstan-3-one [PMID 29581250]; 2,3,7,8-tetrachlorodibenzodioxine [PMID 11752688, 20106945, 21296121]; 5-fluorouracil [PMID 15585135, 16803524]; Di-n-hexyl phthalate [PMID 33043605]; GW 4064 [PMID 30611723]; GW 7647 [PMID 30611723]; N(alpha)-methyl-L-tryptophan [PMID 31054353]; N,N,N',N'-tetrakis(2-pyridylmethyl)ethylenediamine [PMID 19637192]; Zinc deficiency [PMID 19637192]; aflatoxin B1 [PMID 27153756]; benzo[a]pyrene [PMID 27901495]; bisphenol A [PMID 32763284, 33221593, 34947998]; bisphenol F [PMID 32763284]; cyclosporin A [PMID 19224547, 20106945, 23830897, 27989131]; dorsomorphin [PMID 27188386]; ivermectin [PMID 32959892]; lead(0) [PMID 19921347]; nickel atom [PMID 24768652, 25583101]; oleic acid [PMID 30611723]; paclitaxel [PMID 15907983]; paracetamol [PMID 29067470]; phenobarbital [PMID 19159669]; phenylmercury acetate [PMID 26272509, 27188386]; sunitinib [PMID 31533062].
ACADL is affected by triclosan [PMID 30510588]; valproic acid [PMID 29154799, 29501571].